ASB7 (ankyrin repeat and SOCS box containing 7)
Signalling relations curated in SPIKE. Organism: Homo sapiens.

Interacts with: CUL5 (IP) [PMID 16325183]; RNF7 (IP) [PMID 16325183]